Organism: Homo sapiens

Regulation collected from pathway and interaction resources:
1. FOXP3 (Forkhead box protein P3) regulates transcription of [this gene product] [HTRIdb; PMID 20554955]
2. Binding partners, no direction known: FBLIM1 [HINT, HuRI, IntAct; PMID 33961781, 25416956, 31515488]

Intercellular roles and location: intracellular, secreted, transmembrane, transmembrane predicted

Target: CUTA
Identifier: O60888
Protein name: Protein CutA